L-histidine degradation II

Source: MetaCyc pathway diagram

Identifier: PWY-5028

Processes:
1. his => ammonium + urocanate
   catalysed by: HutH (needs or is activated by 3,5-dihydro-5-methylidene-4H-imidazol-4-one, urocanate) (inhibited by urocanate); HutH; histidase
2. urocanate + H2O => 4-imidazolone-5-propanoate
   catalysed by: HutU (needs or is activated by NAD+, urocanate) (inhibited by hydrogen cyanide, succinate, phenylhydrazine, borohydride, fumarate, hydroxylamine, 3-(1H-imidazol-1-yl)propanoate)
3. 4-imidazolone-5-propanoate + H2O => N-formimino-L-glutamate
   catalysed by: imidazole propionase (inhibited by semicarbazide, hydroxylamine, p-chloromercuribenzoate); HutI
4. H2O + N-formimino-L-glutamate => ammonium + N-formyl-L-glutamate
   catalysed by: HutF (needs or is activated by urocanate) (inhibited by tetranitromethane)
5. H2O + N-formyl-L-glutamate => formate + glu
   catalysed by: HutG (needs or is activated by Co2+, N-formyl-L-glutamate, urocanate) (inhibited by N-formyl-L-aspartate, N-acetyl-L-glutamate)
